Steps of a mouse lipid pathway (LIPID MAPS):

Start: 3-ketosphinganine [3-dehydrosphinganine] (C18H37NO2), LMSP01020002, formed by Sptlc1, Sptlc2
1. 3-ketosphinganine => Sphinganine (C18H39NO2), LMSP01020001; enzyme: Fvt1
2. Sphinganine => Dihydroceramide [N-acyl-sphinganine], LMSP02020000; enzyme: Lass1, Lass2, Lass3, Lass4, Lass5, Lass6
3. Dihydroceramide => Ceramide [N-acyl-sphing-4-enine], LMSP02010000; enzyme: Degs1, Degs2

The entry described above is Biosynthesis of Ceramide.